Pathway figure: Higher-order assemblies in immune signaling: supramolecular complexes and phase separation
Paper: Higher-order assemblies in immune signaling: supramolecular complexes and phase separation. Shiyu Xia, et al. Protein Cell. 2021 Sep;12(9):680-694. PMC8403095, F1
Text mining of the figure suggests these Homo sapiens genes: MAL, MYD88, IRAK4, IRAK2, IRAK1, TLR4, BCL10, MAVS, MALT1, IRF3, BCR, IL1B, FAS, FADD

Caption: Immune signaling pathways that involve death domain-containing proteins. (A) The myddosome forms downstream of TLR4 via DD-DD interaction. (B) In an antiviral signaling pathway, RIG-I and MAVS assemble into a complex through CARD-CARD interaction. (C) PYD-PYD and CARD-CARD interactions enable the assembly and activation of an ASC-dependent inflammasome. (D) The Fas receptor, a member of the TNFR superfamily, initiates DISC assembly through DD-DD and DED-DED interactions. (E) A B-cell receptor signaling pathway via the CBM signalosome formed by CARD-CARD interaction
